Pathway figure: HIF1A/HIF2Alpha-miR210-3p network regulates glioblastoma cell proliferation, dedifferentiation and chemoresistance through EGF under hypoxic conditions
Paper: The HIF1α/HIF2α-miR210-3p network regulates glioblastoma cell proliferation, dedifferentiation and chemoresistance through EGF under hypoxic conditions. Pan Wang, et al. Cell Death Dis. 2020 Nov;11(11):992. PMC7674439, Fig. 6
Text mining of the figure suggests these Homo sapiens genes: EGF, HIF1A, EPAS1

Caption: HIF1α and HIF2α mutually regulate each other through a negative feedback loop mediated by miR-210-3p, and high levels of miR-210-3p lead to higher HIF1α expression. HIF1α and HIF2α are upstream regulators of the transcription of the EGF gene, which regulates GBM malignancy through the related signalling pathway activated by EGF. In summary, HIF1α/HIF2α-miR-210-3p are critical factors that contribute to GBM growth, dedifferentiation and chemoresistance by regulating pathways activated by EGF in hypoxic cells, thus increasing GBM malignancy.
